Category: His bundle cells
Organism: Homo sapiens
Source: PanglaoDB, cell type

Members (3):
1. GJA5, GJC1, KCNK3